Organism: Homo sapiens
Source: TRRUST v2
Content: regulatory links found by sentence-based text mining and checked by hand

Activated targets (1):
- CDKN2A (cyclin dependent kinase inhibitor 2A): PMID 14604992

Repressed targets (1):
- CD44 (CD44 molecule (IN blood group)): PMID 14604992

Transcription factor: SMARCA1 (SNF2 related chromatin remodeling ATPase 1)
